TOPORS: pathway-derived functional interactions
Reactome functional interaction network. Organism: Homo sapiens.

- TOPORS acts on [catalysis] IKBKE, SIN3A.
- TOPORS acts on and is acted on by [catalysis, shared input] SUMO1, UBE2I.
- TOPORS is acted on by [expression control] GATA1, TAF1.